1-(11Z,14Z,17Z-eicosatrienoyl)-2-(9Z,12Z,15Z-octadecatrienoyl)-sn-glycero-3-phosphoethanolamine (cpd25226) in ModelSEED biochemistry

formula C43H74NO8P, charge 0, mass 763.0; SMILES CC/C=C\C/C=C\C/C=C\CCCCCCCCCC(=O)OC[C@H](COP(=O)([O-])OCC[NH3+])OC(=O)CCCCCCC/C=C\C/C=C\C/C=C\CC; InChIKey OAANPOGJTAKRMX-NTQACZTFSA-N

Synonyms: 1-(11Z,14Z,17Z-icosatrienoyl)-2-(9Z,12Z,15Z-octadecatrienoyl)-sn-glycero-3-phosphoethanolamine; 1-20:3-2-18:3-phosphatidylethanolamine; 20:3-18:3-PE; phosphatidylethanolamine (1-20:3-2-18:3)

MetaCyc CPD-8389

Formed in:
- H2O [inside] + ATP [inside] + 1-(11Z,14Z,17Z-eicosatrienoyl)-2-(9Z,12Z,15Z-octadecatrienoyl)-sn-glycero-3-phosphoethanolamine [inside] => ADP [inside] + Phosphate [inside] + H+ [inside] + 1-(11Z,14Z,17Z-eicosatrienoyl)-2-(9Z,12Z,15Z-octadecatrienoyl)-sn-glycero-3-phosphoethanolamine [outside] (rxn18317, EC 3.6.3.1)
- H+ + 1-(11Z,14Z,17Z-eicosatrienoyl)-2-(9Z,12Z,15Z-octadecadienoyl)-sn-glycero-3-phosphoserine => CO2 + 1-(11Z,14Z,17Z-eicosatrienoyl)-2-(9Z,12Z,15Z-octadecatrienoyl)-sn-glycero-3-phosphoethanolamine (rxn36975, EC 4.1.1.65)
Consumed in:
- L-Serine + 1-(11Z,14Z,17Z-eicosatrienoyl)-2-(9Z,12Z,15Z-octadecatrienoyl)-sn-glycero-3-phosphoethanolamine <=> Aminoethanol + 1-(11Z,14Z,17Z-eicosatrienoyl)-2-(9Z,12Z,15Z-octadecadienoyl)-sn-glycero-3-phosphoserine (rxn23692, EC 2.7.8.29)